Ferric Oxide, Saccharated
Rattus norvegicus, Comparative Toxicogenomics Database, MeSH D000077605

Effects on cell and tissue processes:
- Ferric Oxide, Saccharated affects membrane lipid catabolic process, in Cerebral Cortex (PMID 1461371)
